A compound

[Properties]
* Formula: C30H40
* Exact mass: 400.3130
* Mol weight: 400.64

[Reactions]
* this compound + 4 Reduced acceptor + 4 Oxygen <=> 4,4'-Diapolycopenedial + 4 Acceptor + 6 H2O (R09671, EC 1.14.99.44)
* 4,4'-Diapophytoene + 4 FAD <=> this compound + 4 FADH2 (R09690, EC 1.3.8.2)
* 4,4'-Diaponeurosporene + FAD <=> this compound + FADH2 (R09746, EC 1.3.8.2)

[Pathways]
* Carotenoid biosynthesis (map00906)
* Biosynthesis of secondary metabolites (map01110)

[Classification]
* Lipids > PR  Prenol lipids > PR01 Isoprenoids > PR0106 C30 isoprenoids (triterpenes) > PR010601 Acyclic triterpenoids

Name of this compound: 4,4'-Diapolycopene
KEGG compound C19797

[Cross-references]
* PubChem: 135626264
* LIPIDMAPS: LMPR01070143
